Target: RELL1
Organism: Homo sapiens
Identifier: Q8IUW5
Protein name: RELT-like protein 1

Regulation collected from pathway and interaction resources:
Signalling regulators without a cited paper, each acts on RELL1: MAPK1 [iPTMnet]
AR (Androgen receptor) regulates transcription of RELL1 [HTRIdb; PMID 20610535]
FOXP3 (Forkhead box protein P3) regulates transcription of RELL1 [HTRIdb; PMID 20554955]
Binding partners, no direction known: OXSR1 [HINT, HPRD; PMID 16389068, 33961781]; RELL2 [HPMR, HPRD; PMID 16530727, 16389068]; RELT [HPMR, HPRD; PMID 16530727, 16389068]

Intercellular roles and location: cell surface, extracellular, intracellular, plasma membrane, plasma membrane transmembrane, receptor, transmembrane, transmembrane predicted